Barbiturate antiepileptic
KEGG drug group DG01904
Also called: Barbiturate anticonvulsant

Class:
  Neuropsychiatric agent
  DG03199  Antiepileptic agent

Members:
  D00700  Mephobarbital (JAN/USP); Methylphenobarbital (INN)
  Phenobarbital
  D00506  Phenobarbital (JP19/USP/INN)  <JP>
  D00701  Phenobarbital sodium (JAN/USP/INN)  <JP/US>
  D08356  Phenobarbital diethylamine
  D00474  Primidone (JP19/USP/INN)  <JP/US>
  D07298  Barbexaclone (INN)
  D01382  Metharbital (JAN/INN)
  D04077  Eterobarb (USAN/INN)
